MNXR146046: Phosphatidylinositol-4,5-bisphosphate 4-phosphatase

Reaction: 1-phosphatidyl-1D-myo-inositol 5-phosphate(3-) + phosphate = Phosphatidylinositol 4,5-bisphosphate + H2O
Not balanced or not checked.
EC numbers: 3.1.3.66 (phosphatidylinositol-3,4-bisphosphate 4-phosphatase); 3.1.3.78 (phosphatidylinositol-4,5-bisphosphate 4-phosphatase)

The same reaction in each source database:
- BiGG PI45P4P_cho (Phosphatidylinositol-4,5-bisphosphate 4-phosphatase): Phosphate + 1-phosphatidyl-1D-myo-inositol 5-phosphate(3-) = H2O H2O + Phosphatidylinositol 4,5-bisphosphate
- BiGG RE1447M (RE1447): Phosphate + 1-phosphatidyl-1D-myo-inositol 5-phosphate(3-) = H2O H2O + Phosphatidylinositol 4,5-bisphosphate
- BiGG RE1447N (RE1447): Phosphate + 1-phosphatidyl-1D-myo-inositol 5-phosphate(3-) = H2O H2O + Phosphatidylinositol 4,5-bisphosphate
